1-((3-benzyl-3-methyl-2,3-dihydro-1-benzofuran-6-yl)carbonyl)piperidine
Homo sapiens, Comparative Toxicogenomics Database, MeSH C534147

Interactions in context:
- 1-((3-benzyl-3-methyl-2,3-dihydro-1-benzofuran-6-yl)carbonyl)piperidine binds to and results in increased activity of CNR2 protein (PMID 18846037)
